Text mining of the figure suggests these Homo sapiens genes: TLR4, MYD88, IRAK1, IRAK4, TBK1, TRAF6, IRF3
Text mining of the figure suggests these Mus musculus genes: Myd88, Irak1, Irak4, Tbk1, Traf6, Irf3

Caption: Schematic diagram of TLR4 signaling pathways. MyD88 and TRIF-mediated LPS/TLR4 downstream signaling pathways leading to gene transcription of pro-inflammatory cytokines, iNOS and COX-2. The LPS/TLR4 signal transduction pathways are typically divided into MyD88-dependent and independent cascades. Following LPS stimulation, IRAK1 and IRAK4 are recruited to the MyD88-dependant pathway (A) and interact with TRAF6 proteins. TRAF6 recruits TAK1 and TABs which activate the NF-κB and/or MAPK. In resting states, NF-κB is sequestered in the cytosol by IKKα and IKKβ. Phosphorylation of the IKK complexes by TAK1 results in their proteasomal degradation and liberation of NF-κB which subsequently translocates from the cytosol to the nucleus where it can induce gene expression. Concurrently, TAK1 activates the MAPK pathway resulting in the phosphorylation and AP-1 which translocates to the nucleus and binds to DNA. Additionally, the LPS/TLR4 MyD88-independent signaling pathway involves the activation of TRIF (B) and signaling to TBK1, IKK and IRF3. This pathway results in interferon-related cytokines, and can potentiate NF-κB gene transcription. Ultimately, gene transcription leads to the production of IL-1β, IL-6, IL-8, TNF-α, TNF-β, iNOS and COX-2. Abbreviations: LPS, Lipopolysaccharide; TLR4, Toll-like receptor 4; MyD88, myeloid differentiation primary response gene 88; IRAK1 and IRAK4, interleukin 1-associated kinases-1 and 4; TRAF6, tumor necrosis factor associated factor 6; TAK1, transforming growth factor-β-activated kinase-1; TABs, TAK1-binding proteins; MAPK, mitogen-activated protein kinases; IKKα and IKKβ, inhibitory IkB kinases; AP-1, activation of the transcription factor activator protein 1; TRIF, TIR-domain-containing adapter-inducing interferon-β; TBK1, TANK-binding kinase; IRF3, IKK, and interferon regulatory factor 3; iNOS, inducible nitric oxide synthase; COX-2, cyclooxygenase 2.
Paper: The Consequences of Preterm Birth and Chorioamnionitis on Brainstem Respiratory Centers: Implications for Neurochemical Development and Altered Functions by Inflammation and Prostaglandins. Vanesa Stojanovska, et al. Front Cell Neurosci. 2018;12:26. PMC5799271, F2
Pathway figure: TLR4 signaling pathways
